Pentose phosphate pathway in Streptococcus pyogenes serotype M12 (strain MGAS2096)

Class: Carbohydrate degradation

Sub-pathway: D-ribose 5-phosphate from D-ribulose 5-phosphate (non-oxidative stage)
Step 1 of 1: Ribose-5-phosphate isomerase A, gene rpiA (MGAS2096_Spy0767), UniProt Q1JC89, EC 5.3.1.6
  aldehydo-D-ribose 5-phosphate = D-ribulose 5-phosphate [RHEA:14657]
  Function: Catalyzes the reversible conversion of ribose-5-phosphate to ribulose 5-phosphate.
  Evidence for the pathway: by sequence model

Sub-pathway: D-glyceraldehyde 3-phosphate and beta-D-fructose 6-phosphate from D-ribose 5-phosphate and D-xylulose 5-phosphate (non-oxidative stage)
Step 2 of 3: Transaldolase, gene tal (MGAS2096_Spy1399), UniProt Q1JAF7, EC 2.2.1.2
  D-sedoheptulose 7-phosphate + D-glyceraldehyde 3-phosphate = D-erythrose 4-phosphate + beta-D-fructose 6-phosphate [RHEA:17053]
  Location: Cytoplasm
  Function: Transaldolase involved in the non-oxidative phase in the pentose phosphate pathway. Catalyzes the reversible conversion of sedoheptulose-7-phosphate and D-glyceraldehyde 3-phosphate into erythrose-4-phosphate and beta-D-fructose 6-phosphate. Transaldolase is important for the balance of metabolites in the pentose-phosphate pathway.
  Evidence for the pathway: by sequence model
